Curated chemical-gene interactions, Comparative Toxicogenomics Database (part 20 of 20)
Organism: Homo sapiens

- the compound promotes the reaction [RORA protein binds to WNT1 gene] (PMID 28238834)
- the compound promotes the reaction [RORA protein binds to WNT6 gene] (PMID 28238834)
- the compound promotes the reaction [RORA protein binds to WNT7A gene] (PMID 28238834)
- the compound promotes the reaction [RORA protein binds to WNT8B gene] (PMID 28238834)
- the compound promotes the reaction [RORA protein binds to WNT9B gene] (PMID 28238834)
- the compound promotes the reaction [RORA protein binds to WRAP73 gene] (PMID 28238834)
- the compound promotes the reaction [RORA protein binds to WRNIP1 gene] (PMID 28238834)
- the compound promotes the reaction [RORA protein binds to WSB1 gene] (PMID 28238834)
- the compound promotes the reaction [RORA protein binds to WSB2 gene] (PMID 28238834)
- the compound promotes the reaction [RORA protein binds to WT1-AS gene] (PMID 28238834)
- the compound promotes the reaction [RORA protein binds to WT1 gene] (PMID 28238834)
- the compound promotes the reaction [RORA protein binds to WTAP gene] (PMID 28238834)
- the compound promotes the reaction [RORA protein binds to WWC1 gene] (PMID 28238834)
- the compound promotes the reaction [RORA protein binds to WWC2 gene] (PMID 28238834)
- the compound promotes the reaction [RORA protein binds to WWC3 gene] (PMID 28238834)
- the compound promotes the reaction [RORA protein binds to WWP2 gene] (PMID 28238834)
- the compound promotes the reaction [RORA protein binds to XAF1 gene] (PMID 28238834)
- the compound promotes the reaction [RORA protein binds to XAGE3 gene] (PMID 28238834)
- the compound promotes the reaction [RORA protein binds to XBP1 gene] (PMID 28238834)
- the compound promotes the reaction [RORA protein binds to XG gene] (PMID 28238834)
- the compound promotes the reaction [RORA protein binds to XIAP gene] (PMID 28238834)
- the compound promotes the reaction [RORA protein binds to XIRP2 gene] (PMID 28238834)
- the compound promotes the reaction [RORA protein binds to XK gene] (PMID 28238834)
- the compound promotes the reaction [RORA protein binds to XKR3 gene] (PMID 28238834)
- the compound promotes the reaction [RORA protein binds to XKR4 gene] (PMID 28238834)
- the compound promotes the reaction [RORA protein binds to XKR8 gene] (PMID 28238834)
- the compound promotes the reaction [RORA protein binds to XKR9 gene] (PMID 28238834)
- the compound promotes the reaction [RORA protein binds to XLKD1 gene] (PMID 28238834)
- the compound promotes the reaction [RORA protein binds to XPC gene] (PMID 28238834)
- the compound promotes the reaction [RORA protein binds to XPNPEP1 gene] (PMID 28238834)
- the compound promotes the reaction [RORA protein binds to XPNPEP2 gene] (PMID 28238834)
- the compound promotes the reaction [RORA protein binds to XPO7 gene] (PMID 28238834)
- the compound promotes the reaction [RORA protein binds to XRCC3 gene] (PMID 28238834)
- the compound promotes the reaction [RORA protein binds to XRN1 gene] (PMID 28238834)
- the compound promotes the reaction [RORA protein binds to XRN2 gene] (PMID 28238834)
- the compound promotes the reaction [RORA protein binds to XRRA1 gene] (PMID 28238834)
- the compound promotes the reaction [RORA protein binds to YAF2 gene] (PMID 28238834)
- the compound promotes the reaction [RORA protein binds to YARS1 gene] (PMID 28238834)
- the compound promotes the reaction [RORA protein binds to YEATS4 gene] (PMID 28238834)
- the compound promotes the reaction [RORA protein binds to YES1 gene] (PMID 28238834)
- the compound promotes the reaction [RORA protein binds to YIPF3 gene] (PMID 28238834)
- the compound promotes the reaction [RORA protein binds to YIPF4 gene] (PMID 28238834)
- the compound promotes the reaction [RORA protein binds to YIPF5 gene] (PMID 28238834)
- the compound promotes the reaction [RORA protein binds to YIPF7 gene] (PMID 28238834)
- the compound promotes the reaction [RORA protein binds to YPEL1 gene] (PMID 28238834)
- the compound promotes the reaction [RORA protein binds to YTHDF3 gene] (PMID 28238834)
- the compound promotes the reaction [RORA protein binds to YWHAE gene] (PMID 28238834)
- the compound promotes the reaction [RORA protein binds to YY1AP1 gene] (PMID 28238834)
- the compound promotes the reaction [RORA protein binds to ZACN gene] (PMID 28238834)
- the compound promotes the reaction [RORA protein binds to ZAP70 gene] (PMID 28238834)
- the compound promotes the reaction [RORA protein binds to ZBED2 gene] (PMID 28238834)
- the compound promotes the reaction [RORA protein binds to ZBTB16 gene] (PMID 28238834)
- the compound promotes the reaction [RORA protein binds to ZBTB20 gene] (PMID 28238834)
- the compound promotes the reaction [RORA protein binds to ZBTB21 gene] (PMID 28238834)
- the compound promotes the reaction [RORA protein binds to ZBTB22 gene] (PMID 28238834)
- the compound promotes the reaction [RORA protein binds to ZBTB24 gene] (PMID 28238834)
- the compound promotes the reaction [RORA protein binds to ZBTB25 gene] (PMID 28238834)
- the compound promotes the reaction [RORA protein binds to ZBTB33 gene] (PMID 28238834)
- the compound promotes the reaction [RORA protein binds to ZBTB34 gene] (PMID 28238834)
- the compound promotes the reaction [RORA protein binds to ZBTB38 gene] (PMID 28238834)
- the compound promotes the reaction [RORA protein binds to ZBTB39 gene] (PMID 28238834)
- the compound promotes the reaction [RORA protein binds to ZBTB40 gene] (PMID 28238834)
- the compound promotes the reaction [RORA protein binds to ZBTB44 gene] (PMID 28238834)
- the compound promotes the reaction [RORA protein binds to ZBTB47 gene] (PMID 28238834)
- the compound promotes the reaction [RORA protein binds to ZBTB49 gene] (PMID 28238834)
- the compound promotes the reaction [RORA protein binds to ZBTB4 gene] (PMID 28238834)
- the compound promotes the reaction [RORA protein binds to ZBTB6 gene] (PMID 28238834)
- the compound promotes the reaction [RORA protein binds to ZBTB7C gene] (PMID 28238834)
- the compound promotes the reaction [RORA protein binds to ZBTB8A gene] (PMID 28238834)
- the compound promotes the reaction [RORA protein binds to ZC3H10 gene] (PMID 28238834)
- the compound promotes the reaction [RORA protein binds to ZC3H11A gene] (PMID 28238834)
- the compound promotes the reaction [RORA protein binds to ZC3H12B gene] (PMID 28238834)
- the compound promotes the reaction [RORA protein binds to ZC3H12C gene] (PMID 28238834)
- the compound promotes the reaction [RORA protein binds to ZC3H6 gene] (PMID 28238834)
- the compound promotes the reaction [RORA protein binds to ZC3H8 gene] (PMID 28238834)
- the compound promotes the reaction [RORA protein binds to ZCCHC12 gene] (PMID 28238834)
- the compound promotes the reaction [RORA protein binds to ZCCHC14 gene] (PMID 28238834)
- the compound promotes the reaction [RORA protein binds to ZCCHC17 gene] (PMID 28238834)
- the compound promotes the reaction [RORA protein binds to ZCCHC2 gene] (PMID 28238834)
- the compound promotes the reaction [RORA protein binds to ZCCHC8 gene] (PMID 28238834)
- the compound promotes the reaction [RORA protein binds to ZCCHC9 gene] (PMID 28238834)
- the compound promotes the reaction [RORA protein binds to ZCRB1 gene] (PMID 28238834)
- the compound promotes the reaction [RORA protein binds to ZDHHC12 gene] (PMID 28238834)
- the compound promotes the reaction [RORA protein binds to ZDHHC13 gene] (PMID 28238834)
- the compound promotes the reaction [RORA protein binds to ZDHHC17 gene] (PMID 28238834)
- the compound promotes the reaction [RORA protein binds to ZDHHC18 gene] (PMID 28238834)
- the compound promotes the reaction [RORA protein binds to ZDHHC20 gene] (PMID 28238834)
- the compound promotes the reaction [RORA protein binds to ZDHHC23 gene] (PMID 28238834)
- the compound promotes the reaction [RORA protein binds to ZDHHC2 gene] (PMID 28238834)
- the compound promotes the reaction [RORA protein binds to ZDHHC3 gene] (PMID 28238834)
- the compound promotes the reaction [RORA protein binds to ZDHHC5 gene] (PMID 28238834)
- the compound promotes the reaction [RORA protein binds to ZDHHC9 gene] (PMID 28238834)
- the compound promotes the reaction [RORA protein binds to ZFAND1 gene] (PMID 28238834)
- the compound promotes the reaction [RORA protein binds to ZFAND2A gene] (PMID 28238834)
- the compound promotes the reaction [RORA protein binds to ZFAND3 gene] (PMID 28238834)
- the compound promotes the reaction [RORA protein binds to ZFAT gene] (PMID 28238834)
- the compound promotes the reaction [RORA protein binds to ZFHX2 gene] (PMID 28238834)
- the compound promotes the reaction [RORA protein binds to ZFHX4 gene] (PMID 28238834)
- the compound promotes the reaction [RORA protein binds to ZFP106 gene] (PMID 28238834)
- the compound promotes the reaction [RORA protein binds to ZFP28 gene] (PMID 28238834)
- the compound promotes the reaction [RORA protein binds to ZFP3 gene] (PMID 28238834)
- the compound promotes the reaction [RORA protein binds to ZFP90 gene] (PMID 28238834)
- the compound promotes the reaction [RORA protein binds to ZFPL1 gene] (PMID 28238834)
- the compound promotes the reaction [RORA protein binds to ZFPM2 gene] (PMID 28238834)
- the compound promotes the reaction [RORA protein binds to ZFR gene] (PMID 28238834)
- the compound promotes the reaction [RORA protein binds to ZFX gene] (PMID 28238834)
- the compound promotes the reaction [RORA protein binds to ZFYVE19 gene] (PMID 28238834)
- the compound promotes the reaction [RORA protein binds to ZFYVE26 gene] (PMID 28238834)
- the compound promotes the reaction [RORA protein binds to ZFYVE27 gene] (PMID 28238834)
- the compound promotes the reaction [RORA protein binds to ZFYVE9 gene] (PMID 28238834)
- the compound promotes the reaction [RORA protein binds to ZG16 gene] (PMID 28238834)
- the compound promotes the reaction [RORA protein binds to ZGPAT gene] (PMID 28238834)
- the compound promotes the reaction [RORA protein binds to ZHX3 gene] (PMID 28238834)
- the compound promotes the reaction [RORA protein binds to ZIC1 gene] (PMID 28238834)
- the compound promotes the reaction [RORA protein binds to ZIC4 gene] (PMID 28238834)
- the compound promotes the reaction [RORA protein binds to ZIK1 gene] (PMID 28238834)
- the compound promotes the reaction [RORA protein binds to ZIM2 gene] (PMID 28238834)
- the compound promotes the reaction [RORA protein binds to ZKSCAN2 gene] (PMID 28238834)
- the compound promotes the reaction [RORA protein binds to ZKSCAN4 gene] (PMID 28238834)
- the compound promotes the reaction [RORA protein binds to ZKSCAN7 gene] (PMID 28238834)
- the compound promotes the reaction [RORA protein binds to ZMAT1 gene] (PMID 28238834)
- the compound promotes the reaction [RORA protein binds to ZMAT2 gene] (PMID 28238834)
- the compound promotes the reaction [RORA protein binds to ZMAT5 gene] (PMID 28238834)
- the compound promotes the reaction [RORA protein binds to ZMPSTE24 gene] (PMID 28238834)
- the compound promotes the reaction [RORA protein binds to ZMYM4 gene] (PMID 28238834)
- the compound promotes the reaction [RORA protein binds to ZMYM6 gene] (PMID 28238834)
- the compound promotes the reaction [RORA protein binds to ZMYND11 gene] (PMID 28238834)
- the compound promotes the reaction [RORA protein binds to ZMYND12 gene] (PMID 28238834)
- the compound promotes the reaction [RORA protein binds to ZMYND8 gene] (PMID 28238834)
- the compound promotes the reaction [RORA protein binds to ZNF100 gene] (PMID 28238834)
- the compound promotes the reaction [RORA protein binds to ZNF112 gene] (PMID 28238834)
- the compound promotes the reaction [RORA protein binds to ZNF117 gene] (PMID 28238834)
- the compound promotes the reaction [RORA protein binds to ZNF124 gene] (PMID 28238834)
- the compound promotes the reaction [RORA protein binds to ZNF133 gene] (PMID 28238834)
- the compound promotes the reaction [RORA protein binds to ZNF140 gene] (PMID 28238834)
- the compound promotes the reaction [RORA protein binds to ZNF142 gene] (PMID 28238834)
- the compound promotes the reaction [RORA protein binds to ZNF146 gene] (PMID 28238834)
- the compound promotes the reaction [RORA protein binds to ZNF148 gene] (PMID 28238834)
- the compound promotes the reaction [RORA protein binds to ZNF154 gene] (PMID 28238834)
- the compound promotes the reaction [RORA protein binds to ZNF155 gene] (PMID 28238834)
- the compound promotes the reaction [RORA protein binds to ZNF160 gene] (PMID 28238834)
- the compound promotes the reaction [RORA protein binds to ZNF174 gene] (PMID 28238834)
- the compound promotes the reaction [RORA protein binds to ZNF177 gene] (PMID 28238834)
- the compound promotes the reaction [RORA protein binds to ZNF17 gene] (PMID 28238834)
- the compound promotes the reaction [RORA protein binds to ZNF180 gene] (PMID 28238834)
- the compound promotes the reaction [RORA protein binds to ZNF182 gene] (PMID 28238834)
- the compound promotes the reaction [RORA protein binds to ZNF184 gene] (PMID 28238834)
- the compound promotes the reaction [RORA protein binds to ZNF185 gene] (PMID 28238834)
- the compound promotes the reaction [RORA protein binds to ZNF18 gene] (PMID 28238834)
- the compound promotes the reaction [RORA protein binds to ZNF197 gene] (PMID 28238834)
- the compound promotes the reaction [RORA protein binds to ZNF19 gene] (PMID 28238834)
- the compound promotes the reaction [RORA protein binds to ZNF202 gene] (PMID 28238834)
- the compound promotes the reaction [RORA protein binds to ZNF20 gene] (PMID 28238834)
- the compound promotes the reaction [RORA protein binds to ZNF215 gene] (PMID 28238834)
- the compound promotes the reaction [RORA protein binds to ZNF217 gene] (PMID 28238834)
- the compound promotes the reaction [RORA protein binds to ZNF219 gene] (PMID 28238834)
- the compound promotes the reaction [RORA protein binds to ZNF221 gene] (PMID 28238834)
- the compound promotes the reaction [RORA protein binds to ZNF224 gene] (PMID 28238834)
- the compound promotes the reaction [RORA protein binds to ZNF227 gene] (PMID 28238834)
- the compound promotes the reaction [RORA protein binds to ZNF229 gene] (PMID 28238834)
- the compound promotes the reaction [RORA protein binds to ZNF230 gene] (PMID 28238834)
- the compound promotes the reaction [RORA protein binds to ZNF235 gene] (PMID 28238834)
- the compound promotes the reaction [RORA protein binds to ZNF236 gene] (PMID 28238834)
- the compound promotes the reaction [RORA protein binds to ZNF238 gene] (PMID 28238834)
- the compound promotes the reaction [RORA protein binds to ZNF23 gene] (PMID 28238834)
- the compound promotes the reaction [RORA protein binds to ZNF257 gene] (PMID 28238834)
- the compound promotes the reaction [RORA protein binds to ZNF263 gene] (PMID 28238834)
- the compound promotes the reaction [RORA protein binds to ZNF264 gene] (PMID 28238834)
- the compound promotes the reaction [RORA protein binds to ZNF271 gene] (PMID 28238834)
- the compound promotes the reaction [RORA protein binds to ZNF280A gene] (PMID 28238834)
- the compound promotes the reaction [RORA protein binds to ZNF280D gene] (PMID 28238834)
- the compound promotes the reaction [RORA protein binds to ZNF282 gene] (PMID 28238834)
- the compound promotes the reaction [RORA protein binds to ZNF28 gene] (PMID 28238834)
- the compound promotes the reaction [RORA protein binds to ZNF296 gene] (PMID 28238834)
- the compound promotes the reaction [RORA protein binds to ZNF302 gene] (PMID 28238834)
- the compound promotes the reaction [RORA protein binds to ZNF304 gene] (PMID 28238834)
- the compound promotes the reaction [RORA protein binds to ZNF30 gene] (PMID 28238834)
- the compound promotes the reaction [RORA protein binds to ZNF311 gene] (PMID 28238834)
- the compound promotes the reaction [RORA protein binds to ZNF319 gene] (PMID 28238834)
- the compound promotes the reaction [RORA protein binds to ZNF322 gene] (PMID 28238834)
- the compound promotes the reaction [RORA protein binds to ZNF322P1 gene] (PMID 28238834)
- the compound promotes the reaction [RORA protein binds to ZNF337 gene] (PMID 28238834)
- the compound promotes the reaction [RORA protein binds to ZNF33A gene] (PMID 28238834)
- the compound promotes the reaction [RORA protein binds to ZNF345 gene] (PMID 28238834)
- the compound promotes the reaction [RORA protein binds to ZNF350 gene] (PMID 28238834)
- the compound promotes the reaction [RORA protein binds to ZNF365 gene] (PMID 28238834)
- the compound promotes the reaction [RORA protein binds to ZNF382 gene] (PMID 28238834)
- the compound promotes the reaction [RORA protein binds to ZNF383 gene] (PMID 28238834)
- the compound promotes the reaction [RORA protein binds to ZNF384 gene] (PMID 28238834)
- the compound promotes the reaction [RORA protein binds to ZNF385B gene] (PMID 28238834)
- the compound promotes the reaction [RORA protein binds to ZNF395 gene] (PMID 28238834)
- the compound promotes the reaction [RORA protein binds to ZNF397 gene] (PMID 28238834)
- the compound promotes the reaction [RORA protein binds to ZNF3 gene] (PMID 28238834)
- the compound promotes the reaction [RORA protein binds to ZNF404 gene] (PMID 28238834)
- the compound promotes the reaction [RORA protein binds to ZNF407 gene] (PMID 28238834)
- the compound promotes the reaction [RORA protein binds to ZNF415 gene] (PMID 28238834)
- the compound promotes the reaction [RORA protein binds to ZNF418 gene] (PMID 28238834)
- the compound promotes the reaction [RORA protein binds to ZNF419 gene] (PMID 28238834)
- the compound promotes the reaction [RORA protein binds to ZNF41 gene] (PMID 28238834)
- the compound promotes the reaction [RORA protein binds to ZNF431 gene] (PMID 28238834)
- the compound promotes the reaction [RORA protein binds to ZNF436 gene] (PMID 28238834)
- the compound promotes the reaction [RORA protein binds to ZNF438 gene] (PMID 28238834)
- the compound promotes the reaction [RORA protein binds to ZNF439 gene] (PMID 28238834)
- the compound promotes the reaction [RORA protein binds to ZNF43 gene] (PMID 28238834)
- the compound promotes the reaction [RORA protein binds to ZNF440 gene] (PMID 28238834)
- the compound promotes the reaction [RORA protein binds to ZNF445 gene] (PMID 28238834)
- the compound promotes the reaction [RORA protein binds to ZNF446 gene] (PMID 28238834)
- the compound promotes the reaction [RORA protein binds to ZNF451 gene] (PMID 28238834)
- the compound promotes the reaction [RORA protein binds to ZNF45 gene] (PMID 28238834)
- the compound promotes the reaction [RORA protein binds to ZNF462 gene] (PMID 28238834)
- the compound promotes the reaction [RORA protein binds to ZNF473 gene] (PMID 28238834)
- the compound promotes the reaction [RORA protein binds to ZNF479 gene] (PMID 28238834)
- the compound promotes the reaction [RORA protein binds to ZNF48 gene] (PMID 28238834)
- the compound promotes the reaction [RORA protein binds to ZNF500 gene] (PMID 28238834)
- the compound promotes the reaction [RORA protein binds to ZNF501 gene] (PMID 28238834)
- the compound promotes the reaction [RORA protein binds to ZNF507 gene] (PMID 28238834)
- the compound promotes the reaction [RORA protein binds to ZNF510 gene] (PMID 28238834)
- the compound promotes the reaction [RORA protein binds to ZNF512 gene] (PMID 28238834)
- the compound promotes the reaction [RORA protein binds to ZNF513 gene] (PMID 28238834)
- the compound promotes the reaction [RORA protein binds to ZNF526 gene] (PMID 28238834)
- the compound promotes the reaction [RORA protein binds to ZNF536 gene] (PMID 28238834)
- the compound promotes the reaction [RORA protein binds to ZNF542P gene] (PMID 28238834)
- the compound promotes the reaction [RORA protein binds to ZNF547 gene] (PMID 28238834)
- the compound promotes the reaction [RORA protein binds to ZNF548 gene] (PMID 28238834)
- the compound promotes the reaction [RORA protein binds to ZNF555 gene] (PMID 28238834)
- the compound promotes the reaction [RORA protein binds to ZNF557 gene] (PMID 28238834)
- the compound promotes the reaction [RORA protein binds to ZNF558 gene] (PMID 28238834)
- the compound promotes the reaction [RORA protein binds to ZNF572 gene] (PMID 28238834)
- the compound promotes the reaction [RORA protein binds to ZNF574 gene] (PMID 28238834)
- the compound promotes the reaction [RORA protein binds to ZNF575 gene] (PMID 28238834)
- the compound promotes the reaction [RORA protein binds to ZNF576 gene] (PMID 28238834)
- the compound promotes the reaction [RORA protein binds to ZNF577 gene] (PMID 28238834)
- the compound promotes the reaction [RORA protein binds to ZNF579 gene] (PMID 28238834)
- the compound promotes the reaction [RORA protein binds to ZNF582 gene] (PMID 28238834)
- the compound promotes the reaction [RORA protein binds to ZNF584 gene] (PMID 28238834)
- the compound promotes the reaction [RORA protein binds to ZNF585B gene] (PMID 28238834)
- the compound promotes the reaction [RORA protein binds to ZNF587 gene] (PMID 28238834)
- the compound promotes the reaction [RORA protein binds to ZNF597 gene] (PMID 28238834)
- the compound promotes the reaction [RORA protein binds to ZNF607 gene] (PMID 28238834)
- the compound promotes the reaction [RORA protein binds to ZNF609 gene] (PMID 28238834)
- the compound promotes the reaction [RORA protein binds to ZNF610 gene] (PMID 28238834)
- the compound promotes the reaction [RORA protein binds to ZNF613 gene] (PMID 28238834)
- the compound promotes the reaction [RORA protein binds to ZNF614 gene] (PMID 28238834)
- the compound promotes the reaction [RORA protein binds to ZNF615 gene] (PMID 28238834)
- the compound promotes the reaction [RORA protein binds to ZNF618 gene] (PMID 28238834)
- the compound promotes the reaction [RORA protein binds to ZNF621 gene] (PMID 28238834)
- the compound promotes the reaction [RORA protein binds to ZNF622 gene] (PMID 28238834)
- the compound promotes the reaction [RORA protein binds to ZNF624 gene] (PMID 28238834)
- the compound promotes the reaction [RORA protein binds to ZNF630 gene] (PMID 28238834)
- the compound promotes the reaction [RORA protein binds to ZNF638 gene] (PMID 28238834)
- the compound promotes the reaction [RORA protein binds to ZNF643 gene] (PMID 28238834)
- the compound promotes the reaction [RORA protein binds to ZNF646 gene] (PMID 28238834)
- the compound promotes the reaction [RORA protein binds to ZNF648 gene] (PMID 28238834)
- the compound promotes the reaction [RORA protein binds to ZNF655 gene] (PMID 28238834)
- the compound promotes the reaction [RORA protein binds to ZNF658B gene] (PMID 28238834)
- the compound promotes the reaction [RORA protein binds to ZNF658 gene] (PMID 28238834)
- the compound promotes the reaction [RORA protein binds to ZNF660 gene] (PMID 28238834)
- the compound promotes the reaction [RORA protein binds to ZNF662 gene] (PMID 28238834)
- the compound promotes the reaction [RORA protein binds to ZNF664 gene] (PMID 28238834)
- the compound promotes the reaction [RORA protein binds to ZNF667 gene] (PMID 28238834)
- the compound promotes the reaction [RORA protein binds to ZNF670 gene] (PMID 28238834)
- the compound promotes the reaction [RORA protein binds to ZNF672 gene] (PMID 28238834)
- the compound promotes the reaction [RORA protein binds to ZNF674 gene] (PMID 28238834)
- the compound promotes the reaction [RORA protein binds to ZNF687 gene] (PMID 28238834)
- the compound promotes the reaction [RORA protein binds to ZNF689 gene] (PMID 28238834)
- the compound promotes the reaction [RORA protein binds to ZNF691 gene] (PMID 28238834)
- the compound promotes the reaction [RORA protein binds to ZNF697 gene] (PMID 28238834)
- the compound promotes the reaction [RORA protein binds to ZNF701 gene] (PMID 28238834)
- the compound promotes the reaction [RORA protein binds to ZNF702P gene] (PMID 28238834)
- the compound promotes the reaction [RORA protein binds to ZNF703 gene] (PMID 28238834)
- the compound promotes the reaction [RORA protein binds to ZNF706 gene] (PMID 28238834)
- the compound promotes the reaction [RORA protein binds to ZNF70 gene] (PMID 28238834)
- the compound promotes the reaction [RORA protein binds to ZNF713 gene] (PMID 28238834)
- the compound promotes the reaction [RORA protein binds to ZNF71 gene] (PMID 28238834)
- the compound promotes the reaction [RORA protein binds to ZNF721 gene] (PMID 28238834)
- the compound promotes the reaction [RORA protein binds to ZNF75A gene] (PMID 28238834)
- the compound promotes the reaction [RORA protein binds to ZNF75D gene] (PMID 28238834)
- the compound promotes the reaction [RORA protein binds to ZNF79 gene] (PMID 28238834)
- the compound promotes the reaction [RORA protein binds to ZNF80 gene] (PMID 28238834)
- the compound promotes the reaction [RORA protein binds to ZNF823 gene] (PMID 28238834)
- the compound promotes the reaction [RORA protein binds to ZNF83 gene] (PMID 28238834)
- the compound promotes the reaction [RORA protein binds to ZNF84 gene] (PMID 28238834)
- the compound promotes the reaction [RORA protein binds to ZNF875 gene] (PMID 28238834)
- the compound promotes the reaction [RORA protein binds to ZNF93 gene] (PMID 28238834)
- the compound promotes the reaction [RORA protein binds to ZNFX1 gene] (PMID 28238834)
- the compound promotes the reaction [RORA protein binds to ZNG1A gene] (PMID 28238834)
- the compound promotes the reaction [RORA protein binds to ZNG1B gene] (PMID 28238834)
- the compound promotes the reaction [RORA protein binds to ZNG1C gene] (PMID 28238834)
- the compound promotes the reaction [RORA protein binds to ZNG1E gene] (PMID 28238834)
- the compound promotes the reaction [RORA protein binds to ZNHIT2 gene] (PMID 28238834)
- the compound promotes the reaction [RORA protein binds to ZNRF2 gene] (PMID 28238834)
- the compound promotes the reaction [RORA protein binds to ZNRF3 gene] (PMID 28238834)
- the compound promotes the reaction [RORA protein binds to ZP1 gene] (PMID 28238834)
- the compound promotes the reaction [RORA protein binds to ZP4 gene] (PMID 28238834)
- the compound promotes the reaction [RORA protein binds to ZPBP gene] (PMID 28238834)
- the compound promotes the reaction [RORA protein binds to ZPR1 gene] (PMID 28238834)
- the compound promotes the reaction [RORA protein binds to ZRANB1 gene] (PMID 28238834)
- the compound promotes the reaction [RORA protein binds to ZRANB3 gene] (PMID 28238834)
- the compound promotes the reaction [RORA protein binds to ZRSR2 gene] (PMID 28238834)
- the compound promotes the reaction [RORA protein binds to ZSCAN12 gene] (PMID 28238834)
- the compound promotes the reaction [RORA protein binds to ZSCAN18 gene] (PMID 28238834)
- the compound promotes the reaction [RORA protein binds to ZSCAN20 gene] (PMID 28238834)
- the compound promotes the reaction [RORA protein binds to ZSCAN22 gene] (PMID 28238834)
- the compound promotes the reaction [RORA protein binds to ZSCAN25 gene] (PMID 28238834)
- the compound promotes the reaction [RORA protein binds to ZSCAN26 gene] (PMID 28238834)
- the compound promotes the reaction [RORA protein binds to ZSCAN29 gene] (PMID 28238834)
- the compound promotes the reaction [RORA protein binds to ZSCAN31 gene] (PMID 28238834)
- the compound promotes the reaction [RORA protein binds to ZSCAN32 gene] (PMID 28238834)
- the compound promotes the reaction [RORA protein binds to ZSCAN4 gene] (PMID 28238834)
- the compound promotes the reaction [RORA protein binds to ZSCAN5A gene] (PMID 28238834)
- the compound promotes the reaction [RORA protein binds to ZSWIM2 gene] (PMID 28238834)
- the compound promotes the reaction [RORA protein binds to ZSWIM5 gene] (PMID 28238834)
- the compound promotes the reaction [RORA protein binds to ZSWIM6 gene] (PMID 28238834)
- the compound promotes the reaction [RORA protein binds to ZW10 gene] (PMID 28238834)
- the compound promotes the reaction [RORA protein binds to ZXDA gene] (PMID 28238834)
- the compound promotes the reaction [RORA protein binds to ZYG11A gene] (PMID 28238834)
- the compound promotes the reaction [RORA protein binds to ZYG11B gene] (PMID 28238834)
- the compound promotes the reaction [RORA protein binds to ZZEF1 gene] (PMID 28238834)
- the compound promotes the reaction [RORA protein binds to ZZZ3 gene] (PMID 28238834)

Compound: CGP 52608 (MeSH C092451)
